Organism: Homo sapiens
Category: Drug Action

Summary
Nilvadipine is a calcium channel blocker used to manage arterial hypertension. For the management of vasospastic angina, chronic stable angina and hypertension. Nilvadipine is similar to other dihydropyridines including amlodipine, felodipine, isradipine, and nicardipine. Nilvadipine is used to treat Prinzmetal's angina, hypertension, and other vascular disorders such as Raynaud's phenomenon. By blocking the calcium channels, Nifedipine inhibits the spasm of the coronary artery and dilates the systemic arteries, results in an increase of myocardial oxygen supply and a decrease in systemic blood pressure. Nilvadipine inhibits the influx of extracellular calcium through myocardial and vascular membrane pores by physically plugging the channel. The decrease in intracellular calcium inhibits the contractile processes of smooth muscle cells, causing dilation of the coronary and systemic arteries, increased oxygen delivery to the myocardial tissue, decreased total peripheral resistance, decreased systemic blood pressure, and decreased afterload. Nilvadipine targets the alpha-1C, alpha-2/delta-1, and beta-2 subunits of the channel, and it is administered as on oral tablet. Possible side effects of using nilvadipine may include headache, dizziness, fatigue, and flushing.

Proteins
Myosin light chain kinase, smooth muscle (MYLK, Q15746); Voltage-dependent L-type calcium channel subunit beta-1 (CACNB1, Q02641); Voltage-dependent L-type calcium channel subunit alpha-1C (CACNA1C, Q13936); Myosin light chain 3 (MYL3, P08590); Inositol 1,4,5-trisphosphate receptor type 1 (ITPR1, Q14643); Voltage-dependent calcium channel subunit alpha-2/delta-1 (CACNA2D1, P54289); Calmodulin; Kinase

Genes in the diagram
PPP1CB, CALM1

Compounds and other labels in the diagram
Activation; Calcium; Inhibition; Magnesium; Manganese; Nilvadipine; Protein

References
PMID 29126136, PMID 32783605, PMID 16398057, PMID 36879972, PMID 3417683, PMID 3357795, PMID 2789520, PMID 10198165, PMID 8575746, PMID 9160829, PMID 6385987, PMID 7925473, PMID 12508121, PMID 2843813

Pathway: Nilvadipine Action Pathway (SMP0126334, PW127927)